MPHOSPH10 (M-phase phosphoprotein 10 (U3 small nucleolar ribonucleoprotein))
Signalling relations curated in SPIKE. Organism: Homo sapiens.

- Interacts with: PPP1CA (Y2H) [PMID 15231748]